11beta-hydroxyprogesterone,NADPH-hemoprotein reductase:oxygen oxidoreductase (17alpha-hydroxylating)
KEGG reaction R04852

## Equation
21-Deoxycortisol + [Oxidized NADPH---hemoprotein reductase] + H2O <=> 11beta-Hydroxyprogesterone + [Reduced NADPH---hemoprotein reductase] + Oxygen

## Compounds
- H2O (C00001, H2O)
- Oxygen (C00007, O2)
- [Reduced NADPH---hemoprotein reductase] (C03024)
- [Oxidized NADPH---hemoprotein reductase] (C03161)
- 21-Deoxycortisol (C05497, C21H30O4)
- 11beta-Hydroxyprogesterone (C05498, C21H30O3)

## Substrate-product pairs
- 21-Deoxycortisol / 11beta-Hydroxyprogesterone (RC00660)

## Pathways
- Steroid hormone biosynthesis (map00140)
- Metabolic pathways (map01100)

## Enzymes
- 1.14.99.10 Transferred to (EC 1.14.14.19)

## Orthologs
- steroid 17alpha-monooxygenase / 17alpha-hydroxyprogesterone deacetylase (CYP17A, K00512): human CYP17A1
